4-chloro-crotonyl-CoA (cpd23529) in ModelSEED biochemistry

formula C25H35ClN7O17P3S, charge -4, mass 869.0; SMILES CC(C)(COP(=O)([O-])OP(=O)([O-])OC[C@H]1O[C@@H](n2cnc3c(N)ncnc32)[C@H](O)[C@@H]1OP(=O)([O-])[O-])[C@@H](O)C(=O)NCCC(=O)NCCSC(=O)/C=C/CCl; InChIKey QYWZQBUYPWTPGB-GLTODZKNSA-J

MetaCyc CPD-12680

Formed in:
- 4-chloro-3-hydroxybutyryl-CoA <=> H2O + 4-chloro-crotonyl-CoA (rxn22076, EC 4.2.1.-)
- NAD + chloroethylmalonyl-CoA <=> NADH + CO2 + 4-chloro-crotonyl-CoA (rxn22077, EC 1.1.1.-)